Reaction: phosphatidylcholine(1+) + H2O = R total 2 position + 1-Octadeca-Trienoylglycerophosphocholine, Sn1-Lpc (18:3, Delta 6, 9, 12)
Not balanced or not checked.
Compounds:
- phosphatidylcholine(1+) (MNXM726687; chebi:49183), C10H19NO8P*2, charge 1, SMILES [*]C(=O)OCC(COP(=O)(O)OCC[N+](C)(C)C)OC([*])=O
- H2O (WATER; mnx:WATER), H2O, charge 0, SMILES [H]O[H]
- R total 2 position (MNXM739609; biggM:Rtotal2), CO2*, charge -1, SMILES [*]C(=O)[O-]
- 1-Octadeca-Trienoylglycerophosphocholine, Sn1-Lpc (18:3, Delta 6, 9, 12) (MNXM744811; biggM:pcholn1836_hs), C26H49NO7P, charge 1, SMILES CCCCC/C=C/C/C=C/C/C=C/CCCCC(=O)OC[C@@H](O)COP(=O)(O)OCC[N+](C)(C)C

The same reaction in each source database:
- BiGG: H+ + R total 2 position + 1-Octadeca-Trienoylglycerophosphocholine, Sn1-Lpc (18:3, Delta 6, 9, 12) = H2O H2O + Phosphatidylcholine (homo sapiens)

Names: Formation of 1-Octadeca-Trienoylglycerophosphocholine, Sn1-Lpc (18:3, Delta 6, 9, 12) by Phospholipase A2

Source identifiers: BiGG PCHOLN1836_HSPLA2
MetaNetX MNXR160397
